Slc26a4 (MGI:MGI:1346029)
GO-CAM causal activity model. Organism: Mus musculus.

Annotated activities:
- Slc26a4 acts causally upstream of or within animal organ morphogenesis [sequence similarity: PMID 10449762]
- Slc26a4 has monoatomic anion transmembrane transporter activity [sequence similarity: PMID 10449762]
Other statements:
- Slc26a4 (located in membrane) [direct assay: PMID 17409310]